HDG9, homeobox-leucine zipper protein HDG9 (Arabidopsis thaliana)

Lipid-related gene in the LIPID MAPS Proteome Database (LMP010484). Gene ID 831598. UniProt Q9FFI0.

Synonyms: homeodomain GLABROUS 9; MKP11.28; MKP11_28
Alternate names: homeobox-leucine zipper protein HDG9
Function: Probable transcription factor that binds to the DNA sequence 5'-GCATTAAATGCGCA-3'. {ECO:0000269 PubMed:16778018}.
Similarity: Belongs to the HD-ZIP homeobox family. Class IV subfamily. {ECO:0000305}.
Similarity: Contains 1 homeobox DNA-binding domain. {ECO:0000255 PROSITE-ProRule:PRU00108}.
Similarity: Contains 1 START domain. {ECO:0000255 PROSITE- ProRule:PRU00197}.
Subcellular Location: Nucleus {ECO:0000305}.
Tissue Specificity: Expressed in anthers with highest levels in the tapetum and pollen grains, and chalazal end of the embryo sac. {ECO:0000269 PubMed:16778018}.
GO function: lipid binding (IEA); sequence-specific DNA binding (IDA); sequence-specific DNA binding transcription factor activity (ISS)
GO process: transcription, DNA-templated (IEA)
GO component: nucleus (IEA)
Domains: Homeobox domain; Homeodomain-like; START-like domain; START_lipid-bd_dom